Regulon: YAP7 regulon
Organism: Saccharomyces cerevisiae S288c
Source: YEASTRACT+
Targets: 733 genes: 223 with DNA binding evidence, 527 with expression evidence, 17 with both
Sign: positive means that the factor raises the gene's expression
Systematic name: YOL028C
Product: Yap7p

Chip-on-chip (direct evidence; Lee 2002, PMID 12399584). Strain S288c. Condition: YPD medium; mid-log phase. Genes bound (4):
RQT4, ERG29, LDS1, MUM2

Chip-on-chip (direct evidence; Workman 2006, PMID 16709784). Strain S288c. Genes bound (1):
HMRA2

Chip-on-chip (direct evidence; Harbison 2004, PMID 15343339). Strain S288c. Genes bound (179):
YBR174C, ECM31, FZO1, DTR1, TRS20, MTC4, YCR018C-A, MAK32, YCR102C, AAD4, YDL242W, ADY3, GYP7, MFG1, YDL218W, HEM3, RTN2, HNT1, YDL124W, EXP1, YFH1, RPN4, YDR010C, SNQ2, ENA1,
RSM10, YDR042C, TVP23, MRX16, YCF1, RGP1, SAS4, CDC1, YDR278C, HIM1, YDR341C, BCP1, VPS60, HSP31, RML2, PTC2, TRP2, COX15, SCC4, SPT15, TOG1, PUG1, AAD16, AAD6, QCR6,
RTG2, YGL114W, SEC9, NMA2, YGR011W, YGR039W, THI4, TRX2, HSV2, AZR1, YHB1, ERG11, SOD2, YHI9, YHK8, FSH1, CUP1-1, CUP1-2, UBA4, NSG1, WSS1, OYE2, CTF8, LNP1, AIM46,
RPN10, IST3, DAL7, GSH1, LSB6, VPS25, URA8, SOD1, ADO1, CPA2, YMR1, IBA57, APE2, APE1, CYT2, SRX1, OSI1, NFU1, PTM1, SHB17, UIP5, MRS4, KTR2, DRE2, UBP11,
BAS1, GTT2, YLL054C, YLL053C, AQY2, SDO1, IZH3, FRE8, RPS0B, MLO50, BUD20, RPL10, YLR108C, AHP1, UPS1, NDL1, YLR297W, YHC1, ECM38, YLR460C, YML131W, ATR1, ALO1, YMR031W-A, CCS1,
ASI1, YMR119W-A, MMT1, MRPL24, ROY1, YMR316C-B, ADH6, ORC5, LTO1, MPA43, NAR1, LAP3, RRG9, VID27, TDA7, YNL174W, YNL134C, TCB2, GRE2, MCH4, PTH4, SKM1, ARG1, YAP7, SLG1,
YRR1, DDP1, DCS2, ISU2, HER1, OYE3, DAP1, GLR1, TAH18, ISA2, ASA1, SUA7, MRI1, MET16, NUT2, ARR2, ARR3, CYS3, YBL028C, RPL19B, FLR1, ZTA1, FMP23, BAP2, ARG3,
TDH1, UBX6, BET4, MAD2

ChIP-exo (direct evidence; Rossi 2021, PMID 33692541). Strain BY4741. Condition: YPD medium, 25.C. Genes bound (88):
TEF2, FZO1, ADY3, GUD1, RTN2, ASF2, COP1, PRM7, BSC1, RPN4, GAL3, SNQ2, MRX16, YCF1, SND1, TRS31, HSP31, EMP65, COX15, QCR6, PHO4, GUS1, YGL114W, NMA2, THI4,
TDH3, PDX1, TRX2, YGR210C, ERG11, SOD2, TDA3, YHK8, ERP5, UBA4, AIM46, PAU14, PAU1, GSH1, LSB6, URA8, SOD1, IBA57, CYT2, SRX1, NFU1, YSR3, DRE2, GTT2, FRE6,
BUD20, RPL10, YLR108C, CCW12, UPS1, RPL26A, YML131W, NAB6, ATR1, CCS1, SUB1, ERG8, POL2, ORC5, GRE2, PTH4, PKH2, YOL057W, YRR1, SSU1, GLR1, MSF1, TAH18, TEF1, SWC3,
YBL028C, RPL19B, HHF1, ZTA1, FMP23, BAP2, TAT1, YJL052C-A, TDH1, UBX6, YHR007C-A, NBL1, YJL047C-A

Microarray analysis - wt vs TF mutant (indirect evidence; Reimand 2010, PMID 20385592). Strain S288c. Condition: YPD medium; mid-log phase. Genes positively regulated (1):
YAL042C-A

Microarray analysis - wt vs TF mutant (indirect evidence; Jaehnig 2013, PMID 23810556). Strain S288c. Genes negatively regulated (9):
YHB1, ARN2, HXT4, RPI1, HUG1, GTO3, HHT2, FIT2, FIT3

Microarray analysis - wt vs TF mutant (indirect evidence; Jaehnig 2013, PMID 23810556). Strain S288c. Genes positively regulated (20):
GAR1, RNR3, FMP33, MET3, STR2, DAN1, YKL107W, CTS1, YLR363W-A, HOF1, PAI3, DDI2, NIS1, YOL131W, RKI1, BAG7, YOR289W, RRS1, YOR345C, TDH1

Luciferase - wt vs TF mutant (indirect evidence; Rietzschel 2015, PMID 25368382). Strain S288c. Condition: Cells were grown for 12h in SD medium supplemented with 1mM FeCl2. The luciferase activities were determined and normalized to protein concentration. Cells harboring the empty vector served as a control. Luciferase activities were determined in DELTAyap5 cells harboring plasmids pYRE-LUX (hybrid promoter that consists of the two YREs of the CCC1 promoter and the LEU1 core promoter). Genes positively regulated (1):
CCC1

RT-PCR - wt vs TF mutant (indirect evidence; Merhej 2015, PMID 25732006). Strain S288c. Condition: Cells were grown overnight to an A600 0.6–0.8 in the appropriate medium. Genes negatively regulated (1):
YHB1

lacZ - wt vs TF mutant (indirect evidence; Natkańska 2017, PMID 27984092). Strain S288c. Condition: 10% glycerol (2H). Genes negatively regulated (1):
HSP31

Microarray analysis - WT vs TF Deletion (indirect evidence; Reimand 2010, PMID 20385592). Strain BY4741; S288C; R1158. Condition: Standard YPD conditions Dataset ewxtracted from The Longhorn Array Database (LAD). Transcription factor gene deletion. Genes negatively regulated (211):
TIM12, SEC66, RPS6B, YBR190W, ERV15, GPX2, DUT1, RIB5, SPB1, YCR018C-A, RIM1, AHC2, HMRA1, ARF1, RPL35A, RPL41A, RPL35B, RPL41B, EXP1, RPP1A, RPL31A, UBC9, RPS29B, YDR034C-A, AIM7,
SSS1, MRX14, HTB1, HTA1, PHM6, TIM11, SKP1, YDR340W, CNL1, MOR1, FRQ1, ATP17, LSM6, RPS17B, RPS18A, GUK1, MFA1, RPL27B, RPL37B, QCR7, BUD16, SBH2, CAJ1, ISD11, YER097W,
RPL23B, RPS26B, YER138W-A, RPL22B, STE2, RPL29, COX13, RPL28, YGL102C, RPB9, AGA2, RPL24A, LEU1, THG1, RPL26B, ACB1, SPT4, YGR064W, RPL11B, RPS23A, YGR122C-A, RPL24B, TRX2, RPL14B, TIM10,
RPL27A, RPS27B, NOP10, SPL2, RPL42B, RPC10, YHR145C, BAT1, RPL40A, NUP159, RPS24B, EMC5, BAR1, RPS22A, BUD19, SWE1, RPS21B, RPA12, RPL43B, TIM8, URA1, YKT6, RPS27A, OAC1, YNK1,
YKL066W, RPL14A, MRP17, RPS21A, RPL40B, TPO1, YLR036C, COX12, TRX1, RPL22A, BUD28, SPC3, RPS31, APS1, RPL37A, SSP120, RPS28B, RPS30A, RPL38, RPS25B, YLR334C, GAS2, RPL26A, DIC1, YLR349W,
RPS22B, RPS29A, RPL31B, URA4, RPN13, YML108W, ATP18, SPC2, RPS18B, RPS17A, IMP2, YMR046W-A, YMR057C, TVP18, SDD2, YMR158C-A, RPL36A, RPS10B, YMR245W, YMR253C, COX7, TIF11, ATX1, SUI1, MRX7,
RPS3, RPL42A, YNL150W, PGA2, LSM7, YNL146W, SRV2, YNL089C, TOM7, RPL9B, GPI15, HHF2, NOP8, RIB4, RPL25, MDH2, ZEO1, YOL013W-A, HSP10, SFM1, TOM6, OST2, SME1, RPS30B, RPB10,
YOR225W, ISU2, RPL33B, NAT5, YOR283W, RDL1, RPS10A, RPL20B, RPS12, GDH1, CHP1, NIP7, RTC6, CBC2, RPL33A, YPL142C, RPS6A, RET3, YPR002C-A, FCY1, LTP1, POP5, YAT1, YBL107W-A, MRP21,
RPL23A, YBL062W, ERD2, YBL028C, RPL19B, LSM2, POP8, HTA2, HHF1, YBR053C, RPL19A

Microarray analysis - WT vs TF Deletion (indirect evidence; Reimand 2010, PMID 20385592). Strain BY4741; S288C; R1158. Condition: Standard YPD conditions Dataset ewxtracted from The Longhorn Array Database (LAD). Transcription factor gene deletion. Genes positively regulated (288):
TEF2, TPS1, ADH5, SSE2, PGI1, SSH1, HMLALPHA1, FUS1, LEU2, ILV6, PGK1, YCR013C, MATALPHA1, SOL2, PAT1, ABP1, RDS1, RPL4B, TPS2, SED1, SWF1, SSY1, YDR187C, HEM1, EXG2,
GIC2, YDR338C, NPL3, FDC1, PRB1, ANP1, GCD11, EDC2, SAH1, HOM3, YER152C, OXA1, TUB2, YFL032W, PAU5, MDJ1, YFH7, YFR018C, DUG1, ZRT1, MF(ALPHA)2, HNM1, MPS2, SDS23, ERG4,
SHY1, MEP1, LSB1, YGR137W, CBF2, CYS4, RTS3, RNR4, TYS1, ZPR1, DIE2, YHB1, ENO1, YGR259C, TNA1, HUA1, SCW4, BGL2, ZUO1, MAL11, AIM17, YHL005C, MRP4, THR1, SLT2,
PAL2, DMA1, EPT1, YCK1, DSE2, ENO2, GPI16, PTH1, ERG9, YHR210C, YHR214W, YHR214W-A, IMD2, PAU14, YIL174W, CSS1, SUC2, RRD1, PRM5, POR2, ICE2, CST6, LYS1, HSP150, CIS3,
YAK1, RPE1, YJL118W, RRN7, SAG1, YJR020W, YJR037W, TDA4, STE24, ATP2, PMT4, YJR146W, HMS2, BAT2, HXT16, STE3, YKL177W, ZRT3, PIR1, PIR3, YKL147C, AVT3, TEF4, FBA1, SFK1,
IXR1, LAC1, YKR012C, PRY2, IRS4, UTH1, YKR045C, PTR2, POM33, DPS1, PSR1, AFB1, YLR041W, PDC1, ERG3, ALT1, YPS3, NHA1, YLR177W, SAM1, MSC3, THI7, EXG1, YLR302C, MET17,
ACO1, YLR311C, NKP2, VPS65, JIP3, MID2, YLR339C, RPP0, ELO3, YLR374C, STP3, YLR379W, CCW14, IMD3, MRPL4, ERG13, TSL1, ALO1, USA1, NSE5, PLB2, ANY1, SEC14, ISF1, GID8,
RIM11, SIP5, LDO45, EAR1, TOM40, PFK2, GAS3, ADH2, ERR3, YNL337W, COS1, DDI2, KRE1, VNX1, TOS6, CAF40, YNL285W, PRM1, LYP1, YIF1, NRD1, VPS75, ALG9, YNL190W, TDA7,
INN1, YNL115C, EOS1, MLF3, SUN4, YNL058C, YNL057W, POR1, LAP2, CRZ1, ARE2, MVD1, AGA1, HOL1, HPF1, PFK27, MDY2, ADH1, DSC2, LDS2, GAS5, YOL029C, YAP7, TAT2, TOS7,
TIR2, RTS1, ROD1, AHC1, MSA1, TGL5, LPX1, OST3, PTP2, MCT1, SRL1, YOR248W, YOR292C, MCH5, SLY41, FAA1, SCD5, MRS2, PYK2, MEK1, AMF1, RDR1, FIT2, FEX1, YOR392W,
ERR1, ERR2, FEX2, YPL247C, YPL229W, FLC1, NAB3, MF(ALPHA)1, PPQ1, PXA1, KES1, UME1, RLM1, GPI2, RGL1, TIM50, LGE1, DIG1, CAM1, PHO85, CMR3, TIF6, SMK1, TKL1, TPD3,
DEP1, CYS3, MDM10, YAR064W, YAR068W, HEK2, RPL4A, TIP1, TDH1, IMP21, YGR109W-A, YAL069W, YIL082W
